# Taxodione
KEGG compound C09194

Properties
  Formula: C20H26O3
  Exact mass: 314.1882
  Mol weight: 314.42

Classification
  Phytochemical compounds > Terpenoids > Diterpenoids (C20) > Abietanes

Cross-references
  CAS: 19026-31-4
  PubChem: 11386
  ChEBI: 9419
  KNApSAcK: C00003488
  PDB-CCD: 1WO[PDBj]
  J-GLOBAL: J245.694J
